Hydrocarbons
Homo sapiens, Comparative Toxicogenomics Database, MeSH D006838

Interactions in context:
- [Particulate Matter co-treated with Hydrocarbons] results in decreased expression of CXCL8 mRNA (PMID 34653646)
- [Particulate Matter co-treated with Hydrocarbons] results in increased expression of CYP1A1 mRNA (PMID 34653646)
- [Particulate Matter co-treated with Hydrocarbons] results in increased expression of CYP1B1 mRNA (PMID 34653646)
- [Particulate Matter co-treated with Hydrocarbons] results in increased expression of HMOX1 mRNA (PMID 34653646)
- [Particulate Matter co-treated with Hydrocarbons] results in decreased expression of IL6 mRNA (PMID 34653646)
- [Particulate Matter co-treated with Hydrocarbons] results in increased expression of NFE2L2 mRNA (PMID 34653646)
- [Particulate Matter co-treated with Hydrocarbons] results in increased expression of NQO1 mRNA (PMID 34653646)
- [Particulate Matter co-treated with Hydrocarbons] results in increased expression of SOD1 mRNA (PMID 34653646)
- [Particulate Matter co-treated with Hydrocarbons] results in decreased expression of SOD2 mRNA (PMID 34653646)

Effects on cell and tissue processes:
- [Particulate Matter co-treated with Hydrocarbons] results in increased glutathione metabolic process, in Respiratory Mucosa, Cell Line, Transformed (PMID 34653646)
- [[Particulate Matter co-treated with Hydrocarbons] results in increased glutathione metabolic process] which results in decreased abundance of Glutathione, in Respiratory Mucosa, Cell Line, Transformed (PMID 34653646)
- Hydrocarbons results in decreased motor behavior, in Brain (PMID 24992486)
